Curated chemical-gene interactions, Comparative Toxicogenomics Database
Organism: Mus musculus

Interactions in context:
- the compound inhibits the reaction [Calcium results in increased expression of SLC23A2 mRNA] (PMID 12788230)
- the compound inhibits the reaction [Phosphates results in increased expression of SLC23A2 mRNA] (PMID 12788230)
- the compound inhibits the reaction [Calcium results in increased expression of SPP1 mRNA] (PMID 12788230)
- the compound inhibits the reaction [Phosphates results in increased expression of SPP1 mRNA] (PMID 12788230)
- the compound inhibits the reaction [Phosphates results in increased expression of SPP1 protein] (PMID 17383965, 18412142)

Compound: Foscarnet (MeSH D017245)
